Organism: Anoxybacillus flavithermus (strain DSM 21510 / WK1)

Sub-pathway: protein N(6)-(lipoyl)lysine from octanoyl-[acyl-carrier-protein]
Member: Octanoyl-[GcvH]:protein N-octanoyltransferase, gene lipL (Aflv_2759), UniProt B7GML0, EC 2.3.1.204
  N(6)-octanoyl-L-lysyl-[glycine-cleavage complex H protein] + L-lysyl-[lipoyl-carrier protein] = N(6)-octanoyl-L-lysyl-[lipoyl-carrier protein] + L-lysyl-[glycine-cleavage complex H protein] [RHEA:20213]
  Evidence for the pathway: by sequence model
Member: Octanoyltransferase LipM, gene lipM (Aflv_0919), UniProt B7GHD6, EC 2.3.1.181
  octanoyl-[ACP] + L-lysyl-[protein] = N(6)-octanoyl-L-lysyl-[protein] + holo-[ACP] + H(+) [RHEA:17665]
  Function: Catalyzes the transfer of endogenously produced octanoic acid from octanoyl-acyl-carrier-protein onto the lipoyl domain of GcvH, an intermediate carrier during protein lipoylation.
  Evidence for the pathway: by sequence model

Pathway: protein lipoylation via endogenous pathway (protein modification) in Anoxybacillus flavithermus (strain DSM 21510 / WK1).
